# Cefaclor Drug Metabolism Action Pathway (PW144939)

Organism: Homo sapiens
Category: Drug Action

## Compounds and other labels in the diagram
Cefaclor